Curated chemical-gene interactions, Comparative Toxicogenomics Database
Organism: Rattus norvegicus

Interactions in context:
- the compound binds to and affects the activity of NR3C1 protein (PMID 15713375)

Compound: 2'-(4-fluorophenyl)-21-fluoro-20-oxo-11beta,17alpha-dihydroxy-pregn-4-eno(3,2-c)pyrazole (MeSH C501617)
